FCER1A (Homo sapiens): relations recorded in Comparative Toxicogenomics Database
Gene-to-gene relations here were derived automatically, often by joining two papers through a shared chemical. They need not mean that one gene acts on the other.

FCER1A catalyses a step that follows the step catalysed by ABL1 [PMID 16849647, 17125826]; BCR [PMID 16849647, 17125826]; HRH2 [PMID 17125826].
FCER1A has its expression controlled by IL4.
FCER1A is affected by 2-palmitoylglycerol [PMID 37199045]; Arsenic [PMID 36861143]; CGP 52608 [PMID 28238834]; acetylsalicylic acid [PMID 19767084]; benzo[a]pyrene [PMID 22316170, 23735875, 27901495]; butyric acid [PMID 34581912]; disodium selenite [PMID 18175754]; ketorolac [PMID 19767084]; ozone [PMID 35430440]; sarin [PMID 19522546]; tebuconazole [PMID 30458266]; valproic acid [PMID 29154799].
FCER1A is in a complex with RORA.